A KEGG ortholog group

Pathways:
Tuberculosis (map05152)

Functional classification:
KEGG Orthology (KO) > Brite Hierarchies > Protein families: metabolism > Protein kinases
Enzymes > 2. Transferases > 2.7  Transferring phosphorus-containing groups > 2.7.11  Protein-serine/threonine kinases > 2.7.11.1  non-specific serine/threonine protein kinase
Protein kinases > Serine/threonine kinases: Other > Bacterial family

Name of this ortholog: serine/threonine-protein kinase PknG
KEGG ortholog K14949
Symbol: pknG
EC: 2.7.11.1

Genes in model organisms:
Mycobacterium tuberculosis H37Rv: pknG

Cross-references:
COG: COG0515

References:
Scherr N et al. Interference of Mycobacterium tuberculosis with macrophage responses. Indian J Exp Biol 47:401-6 (2009)
Pieters J. Mycobacterium tuberculosis and the macrophage: maintaining a balance. Cell Host Microbe 3:399-407 (2008) doi:10.1016/j.chom.2008.05.006
